Organism: Homo sapiens

Regulation collected from pathway and interaction resources:
AR (Androgen receptor) regulates transcription of [this gene product] [HTRIdb; PMID 20610535]

Intercellular roles and location: intracellular, transmembrane

Target: GXYLT2
Identifier: A0PJZ3
Protein name: Glucoside xylosyltransferase 2